Trem2 (MGI:MGI:1913150)
Organism: Mus musculus
Type: Gene Ontology causal activity model

Annotated activities:
- Trem2 has lipopolysaccharide binding [direct assay: PMID 19079182]
- Trem2 acts causally upstream of or within phagocytosis, engulfment [direct assay: PMID 19155473]
- Trem2 acts causally upstream of or within osteoclast differentiation [sequence orthology: PMID 21841309]
- Trem2 has protein binding; input Opa1 [physical interaction: PMID 19079182]
- Trem2 has transmembrane signaling receptor activity [sequence similarity: PMID 10799849]